L-ascorbate degradation II (bacterial, aerobic)

Source: MetaCyc pathway diagram

Processes:
1. hydrogen peroxide + H+ + 2 L-ascorbate => 2 L-ascorbate + L-dehydro-ascorbate + 2 H2O
   catalysed by: L-ascorbate peroxidase
2. H2O + L-dehydro-ascorbate => dehydroascorbate (bicyclic form)
3. dehydroascorbate (bicyclic form) => H+ + 2,3-dioxo-L-gulonate
4. NADH + H+ + 2,3-dioxo-L-gulonate => 3-keto-L-gulonate + NAD+
5. 3-keto-L-gulonate + ATP => H+ + 3-keto-L-gulonate 6-phosphate + ADP
   catalysed by: LyxK
6. H+ + 3-keto-L-gulonate 6-phosphate => L-xylulose 5-phosphate + CO2
   catalysed by: SgbH; UlaD
7. L-xylulose 5-phosphate => L-ribulose 5-phosphate
   catalysed by: UlaE
8. L-ribulose 5-phosphate <=> D-xylulose 5-phosphate
   catalysed by: AraD; SgbE; UlaF

Identifier: PWY-6961
